Histo-blood group ABO system transferase (gene ABO, UniProt P16442, HMDBP01100, locus 9q34.2); also called A transferase, B transferase, Fucosylglycoprotein 3-alpha-galactosyltransferase, Fucosylglycoprotein alpha-N-acetylgalactosaminyltransferase, Fucosylglycoprotein alpha-N-acetylgalactosaminyltransferase soluble form, Glycoprotein-fucosylgalactoside alpha-N-acetylgalactosaminyltransferase, Glycoprotein-fucosylgalactoside alpha-galactosyltransferase, Histo-blood group A transferase, Histo-blood group B transferase, NAGAT

Organism: Homo sapiens
EC: 2.4.1.40, 2.4.1.37
Location: Secreted; Single-pass type II membrane protein; Golgi apparatus; Golgi stack membrane
General function: Involved in transferase activity, transferring hexosyl groups
Specific function: This protein is the basis of the ABO blood group system. The histo-blood group ABO involves three carbohydrate antigens: A, B, and H. A, B, and AB individuals express a glycosyltransferase activity that converts the H antigen to the A antigen (by addition of UDP-GalNAc) or to the B antigen (by addition of UDP-Gal), whereas O individuals lack such activity.
Domains: Glyco_transf_6 (PF03414)

Reactions
UDP-N-acetyl-alpha-beta-D-galactosamine + glycoprotein-alpha-L-fucosyl-(1->2)-D-galactose = Uridine 5'-diphosphate + glycoprotein-N-acetyl-alpha-D-galactosaminyl-(1->3)-(alpha-L-fucosyl-(1->2))-beta-D-galactose (experimental data)
Uridine diphosphategalactose + alpha-L-fucosyl-(1->2)-D-galactosyl-R = Uridine 5'-diphosphate + alpha-D-galactosyl-(1->3)-(alpha-L-fucosyl-(1->2))-D-galactosyl-R (experimental data)
UDP-D-galactose + IV2Fuc-nLc4Cer = UDP+Type II B antigen (experimental data; R06029)
UDP-N-acetyl-D-galactosamine + IV2Fuc-Lc4Cer = UDP+Type IA glycolipid (experimental data; R06167)
UDP-D-galactose + IV2Fuc-Lc4Cer = UDP+Type IB glycolipid (experimental data; R06168)
UDP-N-acetyl-D-galactosamine + IV2Fuc-nLc4Cer = UDP+Type II A antigen (experimental data; R06187)
UDP-D-galactose + VI2Fuc-nLc6 = UDP+ (experimental data; R06190)
UDP-N-acetyl-D-galactosamine+ = UDP+Type IIIAb (experimental data; R06191)
UDP-N-acetyl-D-galactosamine + VI2Fuc-nLc6 = UDP+ (experimental data; R06193)
UDP-N-acetyl-D-galactosamine + Type IIIH glycolipid = UDP+Type IIIA glycolipid (experimental data; R06197)

Associated metabolites
Manganese; Uridine 5'-diphosphate (PMID 17139284, 17016423); Uridine diphosphategalactose; Uridine diphosphate-N-acetylgalactosamine; Lactosamine

Pathways
Glycosphingolipid biosynthesis - lacto and neolacto series (map00601); protein glycosylation

Gene Ontology
Biological process: protein glycosylation
Cellular component: Golgi cisterna membrane; extracellular region; integral to Golgi membrane
Component: cell part; membrane
Function: transferase activity, transferring hexosyl groups; transferase activity, transferring glycosyl groups; catalytic activity; transferase activity
Molecular function: glycoprotein-fucosylgalactoside alpha-N-acetylgalactosaminyltransferase activity; fucosylgalactoside 3-alpha-galactosyltransferase activity; metal ion binding
Process: primary metabolic process; metabolic process; carbohydrate metabolic process

References
PMID 15489334, PMID 2104828, PMID 2333095, PMID 7598760, PMID 7779106, PMID 16533287, PMID 17764507, PMID 18513251, PMID 12829588, PMID 8839869, PMID 9800297, PMID 15104652, PMID 1449469, PMID 2121736, PMID 12198488, PMID 12529355, PMID 12972418, PMID 15475562, PMID 16326711, PMID 17259183